MNXR198185: R07671

Reaction: L-Ascorbate 6-phosphate (MNXM1371476) + H(+) (MNXM1) + Protein histidine (MNXM3704) = L-ascorbate (MNXM727871) + Protein N(pi)-phospho-L-histidine (MNXM90093)
Mass and charge balanced.
EC numbers: 2.7.1.69 (Transferred entry: 2.7.1.191, 2.7.1.192, 2.7.1.193, 2.7.1.194, 2.7.1.195, 2.7.1.196, 2.7.1.197, 2.7.1.198, 2.7.1.199, 2.7.1.200, 2.7.1.201, 2.7.1.202, 2.7.1.203, 2.7.1.204, 2.7.1.205, 2.7.1.206, 2.7.1.207 and 2.7.1.208)

The same reaction in each source database:
- ModelSEED rxn07486 (R07671): L-Ascorbate + Protein N-pros-phosphohistidine = Protein histidine + L-Ascorbate 6-phosphate
